Kinetic measurements of one enzymatic reaction
Mesocricetus auratus: 3alpha-hydroxysteroid dehydrogenase (A-specific) (EC 1.1.1.213). Source: Demonstration of 3 alpha(17 beta)-hydroxysteroid dehydrogenase distinct from 3 alpha-hydroxysteroid dehydrogenase in hamster liver (PMID 2317205).
  forward direction; tissue liver; rate law Michaelis-Menten; pH 7.5, 25 °C; concentration(NADP+) 0.0005 M, concentration(Glycochenodeoxycholate) 5e-07 to 5e-06 M, kcat 0.2 s^-1, kcat/Km(Glycochenodeoxycholate) 8e+04 M^-1 s^-1, Km(Glycochenodeoxycholate) 2.5e-06 M

Reaction: NADP+ + Glycochenodeoxycholate <-> H+ + NADPH + 7alpha-Hydroxy-3-oxo-5-beta-cholanoyl glycinate (SABIO-RK)